Category: Severe depression
Organism: Homo sapiens
Source: DisGeNet, disease

Members (6):
- CALM2, DRD2, ESR2, HTR1A, MTR, SLC6A4